Possible Mus musculus genes, matched automatically to the figure's text: ras, Ace, Fabp4

Caption: The relevant mechanism of PDCs differentiated into adipocytes. Dexamethasone, rosiglitazone, insulin, and IBMX are all potent activators of the 3′,5′-cyclic AMP (cAMP)-dependent protein kinase pathway, and cAMP regulates the phosphorylation of P300. P300 is a histone acetyltransferase transcriptional coactivator that mediates the acetylation of P53. Acetylated P53 is in an activated state, and positive feedback regulates P300. P300-P53 interacts with PPARγ and regulates the acetylation level of PPARγ. Mutant P53 is acetylated and modified by P300, and has a beneficial function in the adipogenic differentiation of PDCs, whereas wild-type P53 is ubiquitinated by P300, thus negatively regulating the adipogenic differentiation of PDCs. As a member of the nuclear-receptor superfamily, PPARγ induces growth arrest and adipogenic differentiation. In addition, the RAS/RAF/ERK signaling pathway is associated with the development and progression of malignant tumors. Activated ERK1/2 leads to PPARγ phosphorylation, which in turn inhibits adipocyte differentiation. FABP4, a member of the FABP family, is abundantly expressed in adipocytes and serves as a marker of successful adipogenic differentiation. The expression of FABP4 depends on the different post-translational modifications of PPARγ. During adipogenic differentiation of PGCs, the phosphorylation level of PPARγ gradually decreases. The increased acetylation level of PPARγ in PDCs promotes lipid synthesis.
Paper: Acetylated-PPARγ expression is regulated by different P53 genotypes associated with the adipogenic differentiation of polyploid giant cancer cells with daughter cells. Kexin Zhang, et al. Cancer Biol Med. 2023 Jan 15;20(1):56-76. PMC9843444, F8
Pathway figure: Acetylated-PPARG expression is regulated by different P53 genotypes associated with the adipogenic differentiation of polyploid giant cancer cells with daughter cells
